Regulon: PipR regulon
Organism: Streptococcus mutans UA159
Source: RegPrecise 3
Regulator type: Transcription factor
Size: 2 genes in 2 operons
Method: comparative genomics reconstruction; positions are relative to the first gene's start codon
Biological process: Phage infection protein
Regulator family: TetR
Regulator locus tag: SMU.2134
Regulog: PipR - Streptococcaceae

Regulated operons:
Operon pipR
  Sites: TTTATACATTCTGTCTAAA at -119 (score 5.9); TTTAGACACTGTGTATAAT at -42 (score 5.8)
  pipR (SMU.2134): Transcriptional regulator, TetR family
Operon pip
  Sites: ATTATACACAGTGTCTAAA at -108 (score 5.8); TTTAGACAGAATGTATAAA at -31 (score 5.9)
  pip (SMU.2133c): Phage infection protein
